# 3-Amino-1,5-dihydropyridine-2,6-dione
KEGG compound C22943

## Properties
Formula: C5H6N2O2
Exact mass: 126.0429
Mol weight: 126.11

## Reactions
2 ATP + 2 L-Glutamine + 2 FMN <=> 2 AMP + 2 Diphosphate + 2 3-Amino-1,5-dihydropyridine-2,6-dione + 2 Reduced FMN (R13353, EC 4.3.3.9)
2 3-Amino-1,5-dihydropyridine-2,6-dione + Oxygen <=> Indigoidine + 2 H2O (R13354, EC 4.3.3.9)

## Cross-references
PubChem: 500141074
